L-valine biosynthesis in Saccharolobus islandicus (strain L.S.2.15 / Lassen #1) (Sulfolobus islandicus)

Class: Amino-acid biosynthesis

Sub-pathway: L-valine from pyruvate
Step 2 of 4: Ketol-acid reductoisomerase (NADP(+)), gene ilvC (LS215_1663), UniProt C3MQK4, EC 1.1.1.86
  (2R)-2,3-dihydroxy-3-methylbutanoate + NADP(+) = (2S)-2-acetolactate + NADPH + H(+) [RHEA:22068]
  (2R,3R)-2,3-dihydroxy-3-methylpentanoate + NADP(+) = (S)-2-ethyl-2-hydroxy-3-oxobutanoate + NADPH + H(+) [RHEA:13493]
  Cofactors: Mg(2+)
  Evidence for the pathway: by sequence model
Step 3 of 4: Dihydroxy-acid dehydratase, gene ilvD (LS215_2424), UniProt C3MKM4, EC 4.2.1.9
  (2R)-2,3-dihydroxy-3-methylbutanoate => 3-methyl-2-oxobutanoate + H2O [RHEA:24809]
  (2R,3R)-2,3-dihydroxy-3-methylpentanoate => (S)-3-methyl-2-oxopentanoate + H2O [RHEA:27694]
  Cofactors: [2Fe-2S] cluster, Mg(2+)
  Function: Functions in the biosynthesis of branched-chain amino acids. Catalyzes the dehydration of (2R,3R)-2,3-dihydroxy-3-methylpentanoate (2,3-dihydroxy-3-methylvalerate) into 2-oxo-3-methylpentanoate (2-oxo-3-methylvalerate) and of (2R)-2,3-dihydroxy-3-methylbutanoate (2,3-dihydroxyisovalerate) into 2-oxo-3-methylbutanoate (2-oxoisovalerate), the penultimate precursor to L-isoleucine and L-valine, respectively.
  Evidence for the pathway: by sequence model
